TLR signalling pathway
Role of pattern recognition receptors and the microbiota in neurological disorders. Ciara E. Keogh, et al. J Physiol. ;599(5):1379-1389. PMC8221416, F3

TLRs are membrane bound or endosomally bound. Membrane bound TLRs (TLR1, 2, 6, 4 and 5) signal through MyD88 in response to a variety of stimuli, such as lipopeptides from gram-negative or gram-positive bacteria, flagellin or lipopolysaccharide, and activate NF-κB-dependent pro-inflammatory genes. TLR4 can also signal through a MyD88 independent pathway and activate interferon (IFN) signalling. Endosomally bound TLRs (TLR3, 9, 7 and 8) are activated by dsRNA, ssRNA and dsDNA and activate IFN signalling in response to these stimuli. IRF, interferon regulatory factor; TRIF, Toll/IL-1 receptor domain-containing adaptor-inducing IFN-β.

Automatic matches of the figure's words to Homo sapiens gene names (unchecked): TLR1, TLR2, TLR3, IRF3, TLR9, IRF7, TLR6, TLR8, TLR7, MYD88, TLR5, TLR4
Automatic matches of the figure's words to Mus musculus gene names (unchecked): Tlr1, Tlr2, Tlr3, Irf3, Tlr9, Irf7, Tlr6, Tlr8, Tlr7, Myd88, Ifna, Tlr5, Tlr4
